Subunit: RBL2
Organism: Homo sapiens

Complexes listed under this subunit:
OGT x4, RBL2 x4 [PDB; PDB:5c1d, PDB:4xi9]
E2F4-p130 complex: RBL2, E2F4 [CORUM, Compleat; PMID 12096339]
E2F5-RB2-DP1 complex: RBL2, TFDP1, E2F5 [CORUM, Compleat; PMID 7760804]